Pathway figure: Immunopathogenesis of inflammatory bowel disease (IBD)
Paper: The Th17 Pathway and Inflammatory Diseases of the Intestines, Lungs and Skin. Casey T. Weaver, et al. Annu Rev Pathol. ;8:477-512. PMC3965671, F4
Text mining of the figure suggests these Homo sapiens genes: GC, ECM1, CDH1, IL1B, IL33, CCL20, CXCL1, CXCL2, CXCL8, NOD2, MLN

Caption: Immunopathogenesis of inflammatory bowel disease (IBD). The two major forms of IBD, Crohn’s disease (CD; left panel) and ulcerative colitis (UC; right panel), have distinct patterns of tissue involvement and immunopathogenic bases. However, recent GWAS data have identified shared Th17 pathway attributes in both (see ), and both share abnormal responses to the enteric microbiota. Although disease pathogenesis is complex and there appear to be different immune abnormalities in individual patients, CD is associated with defects in autophagy (an evolutionarily conserved mechanism to deliver intracellular microbes or cytoplasmic organelles to the lysosomal compartment), bacterial sensing and excessive Th17 pathway activation. UC, on the other hand, has been associated with excessive IL-13, thought to be produced by invariant NKT cells, as well as defects in epithelial barrier integrity and excessive Th17 pathway activation.
